Organism: Homo sapiens

Regulation collected from pathway and interaction resources:
1. FOXP3 (Forkhead box protein P3) regulates transcription of [this gene product] [HTRIdb; PMID 20554955]

Intercellular roles and location: intracellular

Target: QRICH2
Identifier: Q9H0J4
Protein name: Glutamine-rich protein 2